# GGPS1, geranylgeranyl diphosphate synthase 1 (Homo sapiens)

Lipid-related gene in the LIPID MAPS Proteome Database (LMP002835). Gene ID 9453. UniProt O95749.

Synonyms: GGPPS; GGPPS1
Alternate names: geranylgeranyl pyrophosphate synthase; GGPPSase; GGPP synthase; geranyltranstransferase; farnesyltranstransferase; dimethylallyltranstransferase; farnesyl diphosphate synthase; (2E,6E)-farnesyl diphosphate synthase
Map Location: 1q43
EC Number: 2.5.1.-
Summary: This gene is a member of the prenyltransferase family and encodes a protein with geranylgeranyl diphosphate (GGPP) synthase activity. The enzyme catalyzes the synthesis of GGPP from farnesyl diphosphate and isopentenyl diphosphate. GGPP is an important molecule responsible for the C20-prenylation of proteins and for the regulation of a nuclear hormone receptor. Alternate transcriptional splice variants, both protein-coding and non-protein-coding, have been found for this gene. [provided by RefSeq, Sep 2010]
Biophysicochemical Properties: Kinetic parameters: KM=3 uM for isopentenyl diphosphate ; KM=4.2 uM for farnesyl diphosphate ;
Catalytic Activity: (2E,6E)-farnesyl diphosphate + isopentenyl diphosphate = diphosphate + geranylgeranyl diphosphate.
Catalytic Activity: Dimethylallyl diphosphate + isopentenyl diphosphate = diphosphate + geranyl diphosphate.
Catalytic Activity: Geranyl diphosphate + isopentenyl diphosphate = diphosphate + (2E,6E)-farnesyl diphosphate.
Cofactor: Name=Mg(2+); Xref=ChEBI
Enzyme Regulation: Subject to product inhibition by geranylgeranyl diphosphate.
Function: Catalyzes the trans-addition of the three molecules of IPP onto DMAPP to form geranylgeranyl pyrophosphate, an important precursor of carotenoids and geranylated proteins.
Pathway: Isoprenoid biosynthesis; farnesyl diphosphate biosynthesis; farnesyl diphosphate from geranyl diphosphate and isopentenyl diphosphate: step 1/1.
Pathway: Isoprenoid biosynthesis; geranyl diphosphate biosynthesis; geranyl diphosphate from dimethylallyl diphosphate and isopentenyl diphosphate: step 1/1.
Pathway: Isoprenoid biosynthesis; geranylgeranyl diphosphate biosynthesis; geranylgeranyl diphosphate from farnesyl diphosphate and isopentenyl diphosphate: step 1/1.
Similarity: Belongs to the FPP/GGPP synthase family.
Subcellular Location: Cytoplasm.
Subunit: Homohexamer; trimer of homodimers.
Tissue Specificity: Abundantly expressed in testis. Found in other tissues to a lower extent.
KEGG pathways: Terpenoid backbone biosynthesis
Reactome pathways: Activation of gene expression by SREBF (SREBP); Cholesterol biosynthesis; Regulation of cholesterol biosynthesis by SREBP (SREBF)
GO function: dimethylallyltranstransferase activity (IEA); farnesyltranstransferase activity (IDA); geranyltranstransferase activity (IEA); metal ion binding (IEA)
GO process: cholesterol biosynthetic process (TAS); farnesyl diphosphate biosynthetic process (IEA); geranyl diphosphate biosynthetic process (IEA); geranylgeranyl diphosphate biosynthetic process (IEA); isoprenoid metabolic process (IDA); small molecule metabolic process (TAS)
GO component: cytosol (TAS)
Domains: Isoprenoid synthase domain; Polyprenyl synthetase; Polyprenyl synthetase-related